MNXR172387: protein-serine/threonine phosphatase

Reaction: [Elongation factor Tu]-serine/threonine + phosphate = [Elongation factor Tu]-serine/threonine phosphate + H2O
Not balanced or not checked.
Compounds:
- [Elongation factor Tu]-serine/threonine (MNXM1099871; sabiorkM:30404)
- phosphate (MNXM9; chebi:43474), HO4P, charge -2, SMILES [H]OP(=O)([O-])[O-]
- [Elongation factor Tu]-serine/threonine phosphate (MNXM1099872; sabiorkM:30405)
- H2O (WATER; mnx:WATER), H2O, charge 0, SMILES [H]O[H]
EC numbers: 3.1.3.16 (protein-serine/threonine phosphatase)

The same reaction in each source database:
- SABIO-RK 14532: H2O + [Elongation factor Tu]-serine/threonine phosphate = Phosphate + [Elongation factor Tu]-serine/threonine
